Reaction: 24 UDP + Isoheptadecanoyllipoteichoic acid (n=24), linked, glucose substituted = 24 UDP-alpha-D-glucose + Isoheptadecanoyllipoteichoic acid (n=24), linked, unsubstituted
Not balanced or not checked.

The same reaction in each source database:
- ModelSEED: 24 UDP-glucose + Isoheptadecanoyllipoteichoic acid (n=24), linked, unsubstituted = 24 UDP + Isoheptadecanoyllipoteichoic acid (n=24), linked, glucose substituted

Names: isoheptadecanoyl-lipoteichoic acid synthesis (n=24), linked, glucose substituted; poly(glycerol-phosphate) alpha-glucosyltransferase
EC numbers: 2.4.1.52 (poly(glycerol-phosphate) alpha-glucosyltransferase)
Source identifiers: ModelSEED rxn10301
MetaNetX MNXR144721
